Cytochrome c oxidase subunit 7B, mitochondrial (gene COX7B, UniProt P24311, HMDBP03159); also called Cytochrome c oxidase polypeptide VIIb

Organism: Homo sapiens
Type: enzyme
Location: Mitochondrion inner membrane
General function: Involved in cytochrome-c oxidase activity
Specific function: This protein is one of the nuclear-coded polypeptide chains of cytochrome c oxidase, the terminal oxidase in mitochondrial electron transport
Domains: COX7B (PF05392)

Associated metabolites:
Oxygen; Water; Cholic acid (PMID 10592235)

Gene Ontology:
Component: mitochondrial membrane part; mitochondrial respiratory chain; membrane part; cell part
Function: heme-copper terminal oxidase activity; catalytic activity; cytochrome-c oxidase activity; oxidoreductase activity

References:
PMID 14702039, PMID 15489334, PMID 15772651, PMID 1309697, PMID 8382530